Pathway: 7,8-dihydroneopterin triphosphate biosynthesis
Organism: Caldanaerobacter subterraneus subsp. tengcongensis (strain DSM 15242 / JCM 11007 / NBRC 100824 / MB4) (Thermoanaerobacter tengcongensis)

Class: Cofactor biosynthesis

Sub-pathway: 7,8-dihydroneopterin triphosphate from GTP
Step 1 of 1: GTP cyclohydrolase 1, gene folE (TTE2371), UniProt Q8R7N2, EC 3.5.4.16
  GTP + H2O = 7,8-dihydroneopterin 3'-triphosphate + formate + H(+) [RHEA:17473]
  Evidence for the pathway: by sequence model
